Pantoprazole Action Pathway (SMP0000228, PW000318)

Organism: Homo sapiens
Category: Drug Action

Description:
Pantoprazole is a proton pump inhibitor (PPI) class drug that suppresses the final step in gastric acid production. In this pathway, pantoprazole is oxidized in the stomach to form the active metabolite of pantoprazole. This active metabolite then binds covalently to the potassium-transporting ATPase protein subunits, found at the secretory surface of the gastric parietal cell, preventing any stimulus. Because the drug binds covalently, its effects are dose-dependent and last much longer than similar drugs that bind to the protein non-covalently. This is because additional ATPase enzymes must be created to replace the ones covalently bound by pantoprazole. Pantoprazole is used to manage gastroesophageal reflux disease, to prevent stomach ulcers, and can be used to help treat the effects of a H. pylori infection.

Reactions:
1. Transport: Chloride ion [Cytosol] => Chloride ion [Extracellular Space]; transporter: Chloride intracellular channel protein 2 (CLIC2)
2. Adenosine triphosphate [Cytoplasm] + Water [Cytoplasm] + Hydrogen Ion [Cytoplasm] + Potassium [Extracellular Space] => Adenosine diphosphate [Cytoplasm] + Phosphate [Cytoplasm] + Hydrogen Ion [Extracellular Space] + Potassium [Cytoplasm]; enzyme: H(+)/K(+) ATPase subunit (ATP4B, ATP4A) in Cell Membrane; EC 3.6.3.10
3. Hydrogen + Pantoprazole => Active Metabolite of Pantoprazole; in Cytoplasm
4. Carbon dioxide + Water => Hydrogen Ion + Hydrogen carbonate; enzyme: Carbonic anhydrase 1 (CA1); EC 4.2.1.1; in Cytoplasm
5. Transport: Hydrogen carbonate [Cytoplasm] => Hydrogen carbonate

Regulation:
Inhibition (-): Pantoprazole inhibition of Gastric H(+)/K(+) ATPase; Active Metabolite of Pantoprazole [Cytoplasm]; H(+)/K(+) ATPase subunit (ATP4B, ATP4A) [Cell Membrane]
Activation (+): Histamine H2 receptor (HRH2) [Cell Membrane]; Histamine Activation of Histamine H2 Receptor; Histamine [Cell Membrane]
Activation (+): Gastrin Activation of Gastrin/cholecystokinin type B receptor; Gastrin/cholecystokinin type B receptor (CCKBR) [Cell Membrane]; Gastrin (GAST) [Cell Membrane]
Activation (+): H(+)/K(+) ATPase subunit (ATP4B, ATP4A); G-Protein Signaling Cascade; Gastrin/cholecystokinin type B receptor (CCKBR)
Inhibition (-): Somatostatin receptor type 4 (SSTR4); Somatostatin inhibition of Somatostatin receptor type 4; Somatostatin (SST)
Activation (+): Muscarinic acetylcholine receptor M3 (CHRM3); Acetylcholine; Acetylcholine activation of Muscarinic acetylcholine receptor M3

Linked pathways:
Histamine Activation of Histamine H2 Receptor; Gastrin Activation of Gastrin/cholecystokinin type B receptor; Somatostatin inhibition of Somatostatin receptor type 4; Acetylcholine activation of Muscarinic acetylcholine receptor M3; G-Protein Signaling Cascade (SMP0000751) via H(+)/K(+) ATPase subunit, Muscarinic acetylcholine receptor M3, Histamine H2 receptor; Pantoprazole inhibition of Gastric H(+)/K(+) ATPase

Proteins:
Potassium-transporting ATPase subunit beta (ATP4B, P51164); Potassium-transporting ATPase alpha chain 1 (ATP4A, P20648); Chloride intracellular channel protein 2 (CLIC2, O15247); Somatostatin receptor type 4 (SSTR4, P31391); Gastrin (GAST, P01350); Muscarinic acetylcholine receptor M3 (CHRM3, P20309); Histamine H2 receptor (HRH2, P25021); Gastrin/cholecystokinin type B receptor (CCKBR, P32239); Somatostatin (SST, P61278); Carbonic anhydrase 1 (CA1, P00915)

Metabolites:
Acetylcholine; Active Metabolite of Pantoprazole; Adenosine diphosphate; Adenosine triphosphate; Carbon dioxide; Chloride ion; Histamine; Hydrogen; Hydrogen Ion; Hydrogen carbonate; Pantoprazole; Phosphate; Potassium; Water

References:
PMID 10963283, PMID 1656976, PMID 15057823, PMID 15489334, PMID 2160952, PMID 2176086, PMID 15057824, PMID 9339381, PMID 22814392